Automatic matches of the figure's words to Homo sapiens gene names (unchecked): PRF1, SDHA, PAEP, PDHB

Caption: Red text indicates the up-regulated genes, green text indicates the down-regulated genes. The dashed vector arrows indicate potential pathways that involve more than one intermediates and genes but none of which could be identified in the proteomic analysis. All reaction steps were derived from KEGG pathway maps.
Paper: Effects upon metabolic pathways and energy production by Sb(III) and As(III)/Sb(III)-oxidase gene aioA in Agrobacterium tumefaciens GW4. Jingxin Li, et al. PLoS One. 2017;12(2):e0172823. PMC5328403, Fig 4
Pathway figure: Effects upon metabolic pathways and energy production by Sb(III) and As(III)/Sb(III)-oxidase gene aioA in Agrobacterium tumefaciens GW4
